MEP1A (meprin A, alpha (PABA peptide hydrolase))
Signalling relations curated in SPIKE. Organism: Homo sapiens.

- Upstream: MIR122 inhibits (-) MEP1A. Luciferase activity assay [Tsai 2009, PMID 19296470]